Regulon: B12 riboswitch regulon
Species: Bacillus subtilis 168
Database: SubtiWiki

Repressed targets (4):
- yvrA (BSU_33160), ABC transporter (ATP binding domain): termination
- yvrB (BSU_33170), ABC transporter (membrane domain): termination
- yvqK (BSU_33150), ATP:cob(I)alamin adenosyltransferase: termination
- yvrC (BSU_33180), ABC transporter (binding protein): termination
